EC 2.3.1.14: glutamine N-phenylacetyltransferase (BRENDA)
Reaction: phenylacetyl-CoA + L-glutamine = CoA + alpha-N-phenylacetyl-L-glutamine
Class: Transferases > Acyltransferases > Transferring groups other than aminoacyl groups
Synonyms: acyl-CoA:amino acid N-acyltransferase, glutamine phenylacetyltransferase, phenylacetyl-CoA:L-glutamine N-acetyltransferase, phenylacetyltransferase, glutamine
KEGG pathways: Phenylalanine metabolism; Tyrosine metabolism
MetaCyc pathways: L-phenylalanine degradation IV (mammalian, via side chain)

Moldave, K.; Meister, A. Synthesis of phenylacetylglutamine by human tissue (1957), J. Biol. Chem., 229, 463-476.
Organisms: Homo sapiens, no activity in Canis sp., no activity in Equus sp., no activity in Felis sp., no activity in Macaca fuscata, no activity in Oryctolagus cuniculus, no activity in Ovis aries, no activity in Rattus norvegicus
Protein: dog [no activity in Canis sp.]; horse [no activity in Equus sp.]; cat [no activity in Felis sp.]; monkey [no activity in Macaca fuscata]; rabbit [no activity in Oryctolagus cuniculus]; sheep [no activity in Ovis aries]; rat [no activity in Rattus norvegicus]
Natural substrates and products: phenylacetyl-CoA + L-glutamine -> CoA + alpha-N-phenylacetyl-L-glutamine [Homo sapiens]
Substrates and products: benzoyl-CoA + glycine -> CoA + benzoylglycine [Homo sapiens]; phenylacetyl-CoA + glycine -> CoA + phenylacetylglycine [Homo sapiens]
Localisation: mitochondrion [Homo sapiens]
Source tissue: kidney [Homo sapiens]; liver [Homo sapiens]
pH optimum: 8.8-10 [Homo sapiens]
Temperature optimum: 37.5 °C (assay at) [Homo sapiens]
Stability: 50% loss of activity after lyophilization [Homo sapiens]
Storage: -15°C, stable for several months [Homo sapiens]
Purification: partial [Homo sapiens]

Asaoka, K. Enzymes that metabolize acyl-coenzyme A in the monkey-their distribution, properties and roles in an alternative pathway for the excretion of nitrogen (1991), Int. J. Biochem., 23, 429-434.
Organisms: Macaca fuscata
Protein: monkey
Substrates and products: benzoyl-CoA + glycine -> CoA + benzoylglycine; phenylacetyl-CoA + glycine -> CoA + phenylacetylglycine
Specific activity: specific activity in various organs
Localisation: mitochondrion (inner membrane and matrix)
Source tissue: kidney; liver; no activity in heart and lung
Molecular weight: 30000 Da (gel filtration)
Purification: partial